EC 2.1.1.206: tRNA (cytidine56-2'-O)-methyltransferase (BRENDA)
Reaction: S-adenosyl-L-methionine + cytidine56 in tRNA = S-adenosyl-L-homocysteine + 2'-O-methylcytidine56 in tRNA
Class: Transferases > Transferring one-carbon groups > Methyltransferases
Synonyms: aTrm56, PAB1040, Ta0931, Trm56, tRNA ribose 2'-O-methyltransferase aTrm56

Protein in Thermoplasma acidophilum: studied in [Kawamura 2014]; Ta0931 (Q9HJN6) [Kawamura 2015]
Natural substrates and products in Thermoplasma acidophilum: purified Trm56 can methylate the precursor of elongator tRNAMet, which has an intron at the canonical position. But the speed of methyl-transfer by Trm56 to the precursor RNA is considerably slower than that to the mature transcript, which suggests that Trm56 acts mainly on the transcript after the intron has been removed [Kawamura 2015]; S-adenosyl-L-methionine + cytidine56 in elongator tRNAMet -> S-adenosyl-L-homocysteine + 2'-O-methylcytidine56 in elongator tRNAMet (mature elongator tRNAMet is a better substrate that the precursor of elongator tRNA, which has an intron at the canonical position) [Kawamura 2015]; S-adenosyl-L-methionine + cytidine56 in initiator tRNAMet -> S-adenosyl-L-homocysteine + 2'-O-methylcytidine56 in initiator tRNAMet (initiator tRNAMet from Thermoplasma acidophilum strain HO-62 contains G+, m1I, and m22G) [Kawamura 2015]; S-adenosyl-L-methionine + cytidine56 in tRNA -> S-adenosyl-L-homocysteine + 2'-O-methylcytidine56 in tRNA [Kawamura 2015]; S-adenosyl-L-methionine + cytidine56 in tRNALeu(UAG) -> S-adenosyl-L-homocysteine + 2'-O-methylcytidine56 in tRNALeu(UAG) (the methylated nucleotide is identified as pCm) [Kawamura 2015]
Substrates and products in Thermoplasma acidophilum: S-adenosyl-L-methionine + cytidine56 in elongator tRNAMet -> S-adenosyl-L-homocysteine + 2'-O-methylcytidine56 in elongator tRNAMet [Kawamura 2014]; S-adenosyl-L-methionine + cytidine56 in initiator tRNAMet -> S-adenosyl-L-homocysteine + 2'-O-methylcytidine56 in initiator tRNAMet [Kawamura 2014]; S-adenosyl-L-methionine + cytidine56 in tRNALeu(UAG) -> S-adenosyl-L-homocysteine + 2'-O-methylcytidine56 in tRNALeu(UAG) [Kawamura 2014]
Cofactors in Thermoplasma acidophilum: S-adenosyl-L-methionine [Kawamura 2015]
Function in Thermoplasma acidophilum: Trm56 and an yet unknown tRNA (m7G49) methyltransferase might be included in protein complexes and precipitated by centrifugation at 30000 × g. Thermoplasma acidophilum Trm56 might be part of a large complex with other proteins in living cells [Kawamura 2015]; physiological function (the enzyme Trm56 is responsible for the typical archaeal tRNA modification of 2'-O-methylcytidine at position 56 (Cm56). The Cm modification is only found at position 56 in native tRNALeuUAG. Trm56 methylates both the elongator tRNAMet transcript and its precursor. But the methyl group acceptance activity of the precursor is considerably lower than that of the mature transcript, the methylation by Trm56 occurs mainly after the removal of the intron) [Kawamura 2015]
Source tissue in Thermoplasma acidophilum: Thermoplasma acidophilum grows optimally at 59°C and pH 1.9 [Kawamura 2015]
pH optimum in Thermoplasma acidophilum: 7.6 (assay at) [Kawamura 2014, Kawamura 2015]
Temperature optimum in Thermoplasma acidophilum: 50 °C (assay at) [Kawamura 2014, Kawamura 2015]
Cloning in Thermoplasma acidophilum: gene Ta0931, DNA and amino acid sequence determination and analysis, recombinant expression in Escherichia coli strain BL21 (DE3) Rosetta 2 [Kawamura 2015]
Purification in Thermoplasma acidophilum: recombinant enzyme from Escherichia coli strain BL21 (DE3) Rosetta 2 by anion exchange chromatography, heparin affinity chromatography, and gel filtration, followed by dialysis and ultrafiltration [Kawamura 2015]
Names used in Thermoplasma acidophilum: Ta0931 (locus name) [Kawamura 2014]; Trm56 [Kawamura 2014, Kawamura 2015]; Ta0931 [Kawamura 2015]; transfer RNA methyltransferase [Kawamura 2015]

Protein in Pyrococcus abyssi: PYRAB15770 (Q9UYD1) [Renalier 2005]
Natural substrates and products in Pyrococcus abyssi: S-adenosyl-L-methionine + cytidine56 in tRNA -> S-adenosyl-L-homocysteine + 2'-O-methylcytidine56 in tRNA [Renalier 2005]
Substrates and products in Pyrococcus abyssi: S-adenosyl-L-methionine + cytidine56 in tRNA -> S-adenosyl-L-homocysteine + 2'-O-methylcytidine56 in tRNA (in vitro, the tRNA ribose 2'-O-methyltransferase aTrm56 specifically catalyses the AdoMet-dependent 2'-O-ribose methylation of cytidine position 56 in tRNA transcripts. In vitro transcribed Escherichia coli tRNALeu2, yeast tRNAPhe, and Pyrococcus abyssi tRNALeu(CAa) tRNAs are methylated with significant initial rates. Mutations of cytosine at position 56 either by uridine or guanine in tRNA abolish methyl incorporation. A tRNA minisubstrate corresponding to the yeast tRNAAsp transcript missing the D stem-loop, is methylated in vitro at a slightly lower efficiency than the wild-type tRNAAsp. A minisubstrate consisting of the T-loop of tRNAAsp closed by a synthetic stem is also tested. This TSL minisubstrate is still methylated in vitro even though the reaction is 4-5fold less efficient than with the wild type substrate. The complete 3D architecture of the tRNA substrate is not required for aTrm56 catalysis. A T stem-loop structure alone is thus a minimal substrate recognized by aTrm56) [Renalier 2005]
Subunits in Pyrococcus abyssi: x * 22000, SDS-PAGE [Renalier 2005]; x * 22262, calculated from sequence [Renalier 2005]
Molecular weight in Pyrococcus abyssi: 22000 Da (x * 22000, SDS-PAGE) [Renalier 2005]; 22262 Da (x * 22262, calculated from sequence) [Renalier 2005]
Cloning in Pyrococcus abyssi: expression in Escherichia coli BL21 [Renalier 2005]
Names used in Pyrococcus abyssi: aTrm56 [Renalier 2005]; PAB1040 [Renalier 2005]; tRNA ribose 2'-O-methyltransferase aTrm56 [Renalier 2005]

Protein in Thermoplasma acidophilum AMRC-C165 / Thermoplasma acidophilum ATCC 25905 / Thermoplasma acidophilum JCM 9062 / Thermoplasma acidophilum NBRC 15155: Ta0931 (Q9HJN6) [Kawamura 2015]
Natural substrates and products in Thermoplasma acidophilum AMRC-C165 / Thermoplasma acidophilum ATCC 25905 / Thermoplasma acidophilum JCM 9062 / Thermoplasma acidophilum NBRC 15155: purified Trm56 can methylate the precursor of elongator tRNAMet, which has an intron at the canonical position. But the speed of methyl-transfer by Trm56 to the precursor RNA is considerably slower than that to the mature transcript, which suggests that Trm56 acts mainly on the transcript after the intron has been removed [Kawamura 2015]; S-adenosyl-L-methionine + cytidine56 in elongator tRNAMet -> S-adenosyl-L-homocysteine + 2'-O-methylcytidine56 in elongator tRNAMet (mature elongator tRNAMet is a better substrate that the precursor of elongator tRNA, which has an intron at the canonical position) [Kawamura 2015]; S-adenosyl-L-methionine + cytidine56 in initiator tRNAMet -> S-adenosyl-L-homocysteine + 2'-O-methylcytidine56 in initiator tRNAMet (initiator tRNAMet from Thermoplasma acidophilum strain HO-62 contains G+, m1I, and m22G) [Kawamura 2015]; S-adenosyl-L-methionine + cytidine56 in tRNA -> S-adenosyl-L-homocysteine + 2'-O-methylcytidine56 in tRNA [Kawamura 2015]; S-adenosyl-L-methionine + cytidine56 in tRNALeu(UAG) -> S-adenosyl-L-homocysteine + 2'-O-methylcytidine56 in tRNALeu(UAG) (the methylated nucleotide is identified as pCm) [Kawamura 2015]

Protein in Pyrococcus horikoshii: PH0461 (O58214) [Kuratani 2008]
Substrates and products in Pyrococcus horikoshii: S-adenosyl-L-methionine + cytidine56 in tRNA -> S-adenosyl-L-homocysteine + 2'-O-methylcytidine56 in tRNA (Pyrococcus horikoshii tRNAVal. aTrm56 prefers the L-shaped tRNA to the lambda form as its substrate) [Kuratani 2008]
Crystal structure in Pyrococcus horikoshii: hanging drop vapor diffusion method, crystal structure of Pyrococcus horikoshii aTrm56 complexed with S-adenosyl-L-methionine at 2.48 A resolution [Kuratani 2008]
Names used in Pyrococcus horikoshii: aTrm56 [Kuratani 2008]; tRNA ribose 2'-O-methyltransferase aTrm56 [Kuratani 2008]

Protein in Thermoplasma acidophilum HO-62: studied in [Kawamura 2014]
Substrates and products in Thermoplasma acidophilum HO-62: S-adenosyl-L-methionine + cytidine56 in elongator tRNAMet -> S-adenosyl-L-homocysteine + 2'-O-methylcytidine56 in elongator tRNAMet [Kawamura 2014]; S-adenosyl-L-methionine + cytidine56 in initiator tRNAMet -> S-adenosyl-L-homocysteine + 2'-O-methylcytidine56 in initiator tRNAMet [Kawamura 2014]; S-adenosyl-L-methionine + cytidine56 in tRNALeu(UAG) -> S-adenosyl-L-homocysteine + 2'-O-methylcytidine56 in tRNALeu(UAG) [Kawamura 2014]

References:
[Kuratani 2008] Kuratani, M.; Bessho, Y.; Nishimoto, M.; Grosjean, H.; Yokoyama, S. Crystal structure and mutational study of a unique SpoU family archaeal methylase that forms 2'-O-methylcytidine at position 56 of tRNA (2008), J. Mol. Biol., 375, 1064-1075.
[Renalier 2005] Renalier, M.H.; Joseph, N.; Gaspin, C.; Thebault, P.; Mougin, A. The Cm56 tRNA modification in archaea is catalyzed either by a specific 2'-O-methylase, or a C/D sRNP (2005), RNA, 11, 1051-1063.
[Kawamura 2014] Kawamura, T.; Anraku, R.; Hasegawa, T.; Tomikawa, C.; Hori, H. Transfer RNA methyltransferases from Thermoplasma acidophilum, a thermoacidophilic archaeon (2014), Int. J. Mol. Sci., 16, 91-113.
[Kawamura 2015] Kawamura, T.; Anraku, R.; Hasegawa, T.; Tomikawa, C.; Hori, H. Transfer RNA methyltransferases from Thermoplasma acidophilum, a thermoacidophilic archaeon (2015), Int. J. Mol. Sci., 16, 91-113 .